AMP biosynthesis via salvage pathway in Flavobacterium psychrophilum (strain ATCC 49511 / DSM 21280 / CIP 103535 / JIP02/86)

Class: Purine metabolism

Sub-pathway: AMP from ADP
Step 1 of 1: Adenylate kinase, gene adk (FP1359), UniProt A6GZB9, EC 2.7.4.3
  AMP + ATP = 2 ADP [RHEA:12973]
  Location: Cytoplasm
  Evidence for the pathway: by sequence model
